*Tyrosine Metabolism in Trypanosoma cruzi Dm28c
Subsystem of iIS312_Amastigote, a genome-scale metabolic model of Trypanosoma cruzi Dm28c. It holds 1 reaction and 2 genes.

- 3-(4-Hydroxyphenyl)pyruvate + L-Glutamate <=> 2-Oxoglutarate + L-Tyrosine in the mitochondria. Tyrosine transaminase  irreversible  mitochondrial (EC 2.6.1.57, 2.6.1.5, 2.6.1.9, 2.6.1.1), encoded by TCDM_00869 or TCDM_03633.

Genes: TCDM_00869, TCDM_03633